Impairment, Learning and memory leads to Abnormal, Roll change within caste
Key event relationship 564, AOP-Wiki
Upstream event: Impairment, Learning and memory
Downstream event: Abnormal, Roll change within caste

Part of:
- Nicotinic acetylcholine receptor activation contributes to abnormal role change within the worker bee caste leading to colony death failure 1 (AOP 78)
- Nicotinic acetylcholine receptor activation contributes to abnormal roll change within the worker bee caste leading to colony loss/failure 2 (AOP 90)